hypothetical protein (PA0290)

Organism: Pseudomonas aeruginosa PAO1
Location: Cytoplasmic Membrane
General function: phosphorelay signal transduction system, signal transduction
Specific function: phosphorelay sensor kinase activity, protein binding, signal transducer activity